Pathway: Purine metabolism
Organism: Picosynechococcus sp. (strain ATCC 27264 / PCC 7002 / PR-6) (Agmenellum quadruplicatum)

Class: Purine metabolism

Member: Nucleoside diphosphate kinase, gene ndk (SYNPCC7002_A0814), UniProt B1XIE7, EC 2.7.4.6
  dZDP + ATP = dZTP + ADP [RHEA:67644]
  a 2'-deoxyribonucleoside 5'-diphosphate + ATP = a 2'-deoxyribonucleoside 5'-triphosphate + ADP [RHEA:44640]
  a ribonucleoside 5'-diphosphate + ATP = a ribonucleoside 5'-triphosphate + ADP [RHEA:18113]
  Cofactors: Mg(2+)
  Location: Cytoplasm
  Evidence for the pathway: by similarity
